Organism: Homo sapiens

Regulation collected from pathway and interaction resources:
- CDK7 (Cyclin-dependent kinase 7) acts on [this gene product] [BioGRID, Cui2007, HINT, HPRD, Lit-BM-17, NetPath, PhosphoPoint, REACH, Wang; PMID 15698475, 9056480, 10958691, 11113184, 15328539, 26340423, 29568061, 31110295, 32707033, 32855301, 33476598, 33707221, 33795473, 33902107, 33958484, 33961781, 35271311, 36201575, 37148879, 38405971, 38480681, 8078587, 8521818, 9334327, 10082552, 16782892, 17643375, 23602568, 26186194, 8521393, 8692841, 9218599, 10734072]
- CDK2 (Cyclin-dependent kinase 2) acts on [this gene product] [HINT, HPRD, IntAct, Lit-BM-17, PhosphoPoint; PMID 10393546, 11113184, 15530371, 26496610, 33961781, 8521818, 8647086, 9840943, 9464540, 26186194]
- CDK8 (Cyclin-dependent kinase 8) inhibits (majority of sources) or activates [this gene product] [HPRD, HPRD-phos, PhosphoPoint, PhosphoSite, SIGNOR, Sparser, Wang, dbPTM, iPTMnet; PMID 10993082, 28238659, 33805800]
- CSNK2A1 (Casein kinase II subunit alpha) acts on [this gene product] [HPRD, Kinexus, PhosphoSite, iPTMnet, phosphoELM; PMID 12140753, 17081983]
- CSNK2A2 (Casein kinase II subunit alpha') acts on [this gene product] [HPRD, PhosphoPoint, PhosphoSite, iPTMnet, phosphoELM; PMID 12140753, 17081983]
- MTA1 (Metastasis-associated protein MTA1) inhibits [this gene product] [HPRD, SPIKE, Wang; PMID 12527756, 16189514]
- CCNC+CDK8+MED12+MED13+MED13L complex inhibits [this gene product] [SIGNOR; PMID 10993082]
- CSNK2A1+CSNK2B complex activates [this gene product] [SPIKE; PMID 12140753]
- Signalling regulators without a cited paper, each activates [this gene product]: CDK1, E2F1, NMI, STAT5A, STAT5B, TFDP1 [Wang]
- AR (Androgen receptor) regulates transcription of [this gene product] [HTRIdb; PMID 20610535]
- Phosphorylation at Ser5 by CDK8 [HPRD, KEA, PhosphoSite, SIGNOR, Sparser; PMID 10993082, 28238659, 33805800]
- Phosphorylation at Ser304 by CDK8 [HPRD, KEA, PhosphoSite, SIGNOR, Sparser, dbPTM; PMID 10993082, 33805800]; MED13 [SIGNOR; PMID 10993082]; MED13L [SIGNOR; PMID 10993082]; MED12 [SIGNOR; PMID 10993082]; CCNC [SIGNOR; PMID 10993082]
- Phosphorylation at Thr315 by CSNK2A1 [HPRD, KEA, PhosphoSite, phosphoELM; PMID 12140753, 17081983]; CSNK2A2 [HPRD, KEA, PhosphoSite, phosphoELM; PMID 12140753, 17081983]
- Binding partners, no direction known: ACTR3 [Cui2007, Wang]; AR [CancerCellMap, DIP, HPRD, NetPath, SPIKE, Wang; PMID 10734072]; [this gene product] [HINT, NetPath; PMID 38405971, 10734072]; CDK20 [HPRD, Lit-BM-17; PMID 18508765]; CTBP2 [InnateDB, IntAct, Lit-BM-17; PMID 21988832]; DUSP12 [HuRI, IntAct; PMID 25416956, 31515488, 32296183]; ERCC2 [HINT, Lit-BM-17, NetPath; PMID 33707221, 33961781, 26186194, 26340423, 10734072]; ERCC3 [HINT, HPRD, Lit-BM-17, NetPath, SPIKE; PMID 10734143, 19934020, 33707221, 33961781, 9118947, 15220921, 17643375, 26186194, 26340423, 10734072, 16189514]; GTF2E2 [HINT, HPRD; PMID 11113176, 33707221]; GTF2H1 [HINT, HPRD, Lit-BM-17, NetPath, Wang; PMID 10734143, 26340423, 33707221, 7533895, 11259578, 9852112, 10734072]; GTF2H2 [HINT, Lit-BM-17, NetPath; PMID 19934020, 33707221, 11062469, 26340423, 10734072]; GTF2H3 [NetPath, Wang; PMID 10734072]; GTF2H5 [HINT, Lit-BM-17; PMID 26496610, 33707221, 26340423]; MCM7 [HPRD, SPIKE; PMID 11056214, 16189514]; MNAT1 [HINT, IntAct, Lit-BM-17, NetPath, SPIKE, Wang; PMID 15328539, 17353931, 31110295, 32855301, 33476598, 33707221, 33795473, 33902107, 33958484, 33961781, 36201575, 37148879, 38405971, 38480681, 8521818, 12527756, 16782892, 26186194, 26340423, 10734072, 17145710]; MTMR7 [HINT, HuRI, IntAct; PMID 27880917, 32296183]; PSMA1 [HPRD, HuRI, IntAct, SPIKE; PMID 16189514, 25416956, 32296183, 16713569]; SNAPIN [HuRI, SPIKE; PMID 16169070]; TP53 [HPRD, Lit-BM-17; PMID 9840937]; ZNRD2 [HPRD, IntAct, SPIKE; PMID 16189514, 25416956]

Intercellular roles and location: intracellular
NetPath pathways: Androgen receptor (AR)

Target: CCNH
Identifier: P51946
Protein name: Cyclin-H